Pathway figure: The Emergence and Early Evolution of Biological Carbon-Fixation
Paper: The Emergence and Early Evolution of Biological Carbon-Fixation. Rogier Braakman, et al. PLoS Comput Biol. 2012 Apr;8(4):e1002455. PMC3334880, Figure 5

Caption: The grey line represents the maximum-parsimony tree linking the major metabolic phenotypes (diagrams). Three major modules shown schematically (see the legend) are pterin/folate- metabolism, the pentose-phosphate pathway, and the TCA cycle reactions. Lost reactions (symbol) include the acetyl-CoA synthase (in metabolism), and ferredoxin-dependent succinyl-CoA synthase (in TCA loop) or citryl-CoA synthase (not shown). Abbreviations: , formyl; , methylene; ACA, acetyl-CoA; PYR, pyruvate; GAP, glyceraldehyde-3-phosphate; F6B, fructose-1,6-bisphosphate; RIB, ribose-phosphate; RBL, ribulose-phosphate; ALK, alkalinity; others as in . Arrows indicate reaction directions; dashed line connecting 3PG to SER indicates intermittent or bidirectional reaction. Highlighted in yellow are the innovations underlying divergences, while red labels on links indicate evolutionary force associated with each innovation, explained in the text. Beneath each diagram is an extant species or clade name where the phenotype is found. Colored regions indicate domains within which all known instances of the indicated phenotypes are restricted.
